PER1 (Homo sapiens): relations recorded in Comparative Toxicogenomics Database
Pathway Commons computed the links between genes from records about chemicals. Many just mean that two genes share a chemical or a treatment in the cited papers.

PER1 controls expression of CFD [PMID 24144995]; DGAT2 [PMID 24144995]; PPARG [PMID 24144995].
PER1 has its expression controlled by INS [PMID 28628672]; NOG [PMID 27188386].
PER1 is affected by (+)-catechin [PMID 21882252]; (+)-epicatechin-3-O-gallate [PMID 29061316]; (-)-epigallocatechin 3-gallate [PMID 29061316]; 15-acetyldeoxynivalenol [PMID 23792671]; 17beta-hydroxy-17-methylestra-4,9,11-trien-3-one [PMID 21440447]; 17beta-hydroxy-5alpha-androstan-3-one [PMID 29581250]; 2-(tert-butylamino)-1-(2-chlorophenyl)ethanol [PMID 17364588]; 3-isobutyl-1-methyl-7H-xanthine [PMID 28628672]; 4-(N-nitrosomethylamino)-1-(3-pyridyl)butan-1-one [PMID 21882252]; BKM120 [PMID 36139627]; FR900359 [PMID 37730182]; Lactic Acid [PMID 30851411]; N(alpha)-methyl-L-tryptophan [PMID 31054353]; Nor-9-carboxy-delta9-THC [PMID 30521419]; Zinc deficiency [PMID 18593933]; amiodarone [PMID 19774075]; aristolochic acid A [PMID 33212167]; benzo[a]pyrene [PMID 21882252, 27901495]; cadmium atom [PMID 21694771]; cisplatin [PMID 27392435]; cortisol [PMID 21980503]; crocidolite asbestos [PMID 18687144]; cyclosporin A [PMID 25562108]; dapsone [PMID 21440447]; dexamethasone [PMID 15679045, 20032058, 22733784, 25047013, 25136773, 28628672 and 2 more].
PER1 is affected by dicrotophos [PMID 28302478]; dorsomorphin [PMID 27188386]; doxorubicin [PMID 29803840]; entinostat [PMID 26272509, 27188386]; gallic acid [PMID 29061316]; gallocatechin [PMID 29061316]; haloperidol [PMID 27746588]; hydrogen peroxide [PMID 29061316, 30316844]; indometacin [PMID 28628672]; mangiferin [PMID 32420661]; mifepristone [PMID 17761890, 20096720]; nickel atom [PMID 23195993]; ozone [PMID 35430440]; paracetamol [PMID 21420995, 33387578]; polyphenol [PMID 30316844]; prednisolone [PMID 16269518]; progesterone [PMID 17761890, 18037150, 20096720, 21795739]; sodium dichromate [PMID 17685462]; sotorasib [PMID 36139627]; thapsigargin [PMID 12729908, 21694771]; trametinib [PMID 36139627]; tris(2-butoxyethyl) phosphate [PMID 29024780]; urethane [PMID 28818685]; valproic acid [PMID 17963808, 25979313, 29154799].